Relations of Homo sapiens USP9X in Comparative Toxicogenomics Database, through Pathway Commons
Pathway Commons computed the links between genes from records about chemicals. Many just mean that two genes share a chemical or a treatment in the cited papers.

USP9X changes the state of MCL1 [PMID 36346691].
USP9X has its expression controlled by NOG [PMID 27188386].
USP9X has its state changed by AQP7 [PMID 11972053, 32406909]; AQP9 [PMID 11972053, 19341753, 32406909]; AS3MT [PMID 28537708, 32406909]; CTSL [PMID 23968587, 32406909]; GSTO1 [PMID 16930657, 32406909]; OGA; PNP [PMID 12928150, 19248796, 32406909]; SLCO1B1 [PMID 16479312, 32406909].
USP9X is affected by (-)-epigallocatechin 3-gallate [PMID 22079256]; 2,2',4,4'-Tetrabromodiphenyl ether [PMID 31675489]; 2,4,6-tribromophenol [PMID 31675489]; 2,4-dibromophenyl 2,4,6-tribromophenyl ether [PMID 31675489]; CGP 52608 [PMID 28238834]; N(alpha)-methyl-L-tryptophan [PMID 31054353]; Resveratrol [PMID 23557933]; Selenium [PMID 19244175]; Vitamin E [PMID 19244175]; all-trans-retinoic acid [PMID 15498508, 23724009]; aristolochic acid A [PMID 33212167]; arsenite(3-) [PMID 32406909]; atrazine [PMID 22378314]; benzo[a]pyrene [PMID 27901495, 30157460]; benzo[a]pyrene diol epoxide I [PMID 19150397]; bisphenol A [PMID 31675489, 37567409]; bisphenol F [PMID 34186270]; butanal [PMID 26079696]; caffeine [PMID 35688186]; chromium(6+) [PMID 30690063]; copper(II) sulfate [PMID 19549813]; dorsomorphin [PMID 27188386]; entinostat [PMID 26272509, 27188386]; enzyme inhibitor [PMID 23301498]; ivermectin [PMID 32959892].
USP9X is affected by menadione [PMID 20044591]; methylmercury chloride [PMID 28001369]; methylparaben [PMID 31745603]; nickel sulfate [PMID 22714537]; paracetamol [PMID 21420995, 33387578]; potassium chromate [PMID 22079256, 22714537]; ribonucleotide; tamibarotene [PMID 15498508]; temozolomide [PMID 31758290]; tert-butyl hydroperoxide [PMID 15336504]; testosterone [PMID 33359661]; trichostatin A [PMID 24935251]; valproic acid [PMID 23179753, 24935251, 29154799].
USP9X is in a complex with G3BP1; HUWE1; RORA.